17beta-Hydroxy-2alpha-(hydroxymethyl)-17-methyl-5alpha-androstan-3-one
KEGG compound C15137

Properties
Formula: C21H34O3
Exact mass: 334.2508
Mol weight: 334.4929

Cross-references
CAS: 20592-44-3
PubChem: 17396134
ChEBI: 79655
NIKKAJI: J2.793.106E
